Pathway figure: Long non‐coding RNAs in diabetic wound healing: Current research and clinical relevance
Paper: Long non‐coding RNAs in diabetic wound healing: Current research and clinical relevance. Le Kuai, et al. Int Wound J. 2022 Mar;19(3):583-600. PMC8874090, F4
Candidate Homo sapiens genes, from OCR of the figure and alias matching: IGF2, FAP, FBN1, PROX1, PTEN, TDG, PLOD1, HBEGF, MAX, TET2, EZH2, SRF
Candidate Mus musculus genes, from OCR of the figure and alias matching: Igf2, Fap, Fbn1, Prox1, Pten, Tdg, Plod1, Hbegf, Max, Tet2, Ezh2, Srf

Caption: Mechanisms of lncRNAs in maturation of cutaneous healing in diabetes. LncRNA‐GAS5 improves angiogenesis via up‐regulation of vascular endothelial growth factor A (VEGFA) and heparin binding EGF like growth factor (HBEGF). LncRNA‐H19 combines miR‐152‐3p or miR‐29b to increase the protein expression of phosphatase and tensin homologue deleted on chromosome 10 (PTEN) or fibrillin 1 (FBN1), resulting in up‐regulation of fibroblast proliferation and migration. Furthermore, lncRNA‐H19 recruits enhancer of zeste homologue 2 (EZH2) to bind with H3K4, increasing the expression of histone H3K4me4, which can bind to the promoter of hypoxia induced factor‐1α (HIF‐1α) and promote the transcription of HIF‐1α, thus promoting diabetic wound healing by up‐regulating angiogenesis, collagen deposition and fibroblast proliferation. H19 may also elevate connective tissue growth factor (CTGF) expression by recruiting serum response factor (SRF) to the promoter region of CTGF, thus accelerating fibroblast proliferation, ECM remodelling and wound healing. LncRNA‐ANRIL sponges miR‐181a to reduce its targeted inhibition on Prospero Homeobox 1 (Prox1), thus promoting lymphatic angiogenesis. LncRNA‐MALAT1 promotes diabetic wound healing not only through sponging miR‐152‐3p to ameliorate angiogenesis, but also facilitating fibroblast viability through HIF‐1α pathway. LncRNA‐IGF2AS inhibits the proliferation and migration of mMVE to impair angiogenesis by negatively regulating insulin‐like growth factor 2 (IGF2) and VEGFA. Lnc‐URIDS interacts with protein procollagen‐lysine, 2‐oxoglutarate 5‐dioxygenase 1 (Plod 1) to reduce its protein stability, thus down‐regulating collagen deposition. LncRNA‐TETILA restrains the ubiquitin degradation of TET protein to promote its stable expression, and ten‐eleven translocation 2 (TET2) further binds with thymine‐DNA glycosylase (TDG) to mediate the demethylation of matrix metalloprotein 9 (MMP‐9) promoter, promoting the expression of MMP‐9 protein, decreasing the formation of collagen and impairing wound healing. LncEGFL7OS recruits and binds with MAX to enhance the transcription of EGFL7/miR‐126 gene, therefore promoting angiogenesis
